Curated model of A. baumannii AB5075 (BioModels MODEL2406250009): Aminoacyl-tRNA biosynthesis
Organism: Acinetobacter baumannii AB5075
1 reaction and 2 genes.
The model assigns no subsystems; reactions are grouped by the KEGG pathway of their KEGG reaction, so a group may be only a fragment of its pathway.

1. Glutamyl-tRNA synthetase (GLUTRS), EC 6.1.1.24, 6.1.1.-, 6.1.1.17
   ATP + L-Glutamate + TRNA (Glu) => AMP + L-Glutamyl-tRNA(Glu) + Diphosphate  (cytosol)
   Genes: ABUW_0278 or ABUW_3628

Genes: ABUW_0278, ABUW_3628